Reaction: guanosine(1405) in 16S rRNA + S-adenosyl-L-methionine = N(7)-methylguanosine(1405) in 16S rRNA + S-adenosyl-L-homocysteine
Not balanced or not checked.
Compounds:
- guanosine(1405) in 16S rRNA (MNXM1089986; rheaG:10225)
- S-adenosyl-L-methionine (MNXM1363767; chebi:59789), C15H23N6O5S, charge 1, SMILES C[S+](CC[C@H]([NH3+])C(=O)[O-])C[C@H]1O[C@@H](N2C=NC3=C2N=CN=C3N)[C@H](O)[C@@H]1O
- N(7)-methylguanosine(1405) in 16S rRNA (MNXM1089987; rheaG:10226)
- S-adenosyl-L-homocysteine (MNXM1102167; chebi:57856), C14H20N6O5S, charge 0, SMILES NC1=NC=NC2=C1N=CN2[C@@H]1O[C@H](CSCC[C@H]([NH3+])C(=O)[O-])[C@@H](O)[C@H]1O

The same reaction in each source database:
- Rhea: guanosine(1405) in 16S rRNA + S-adenosyl-L-methionine = N(7)-methylguanosine(1405) in 16S rRNA + S-adenosyl-L-homocysteine

Names: 16S rRNA (guanine(1405)-N(7))-methyltransferase
EC numbers: 2.1.1.179 (16S rRNA (guanine(1405)-N(7))-methyltransferase)
Source identifiers: Rhea 42772
MetaNetX MNXR168221
